Reaction: H2O + NADP+ + Nitrite + 1,4-Benzoquinone <-> H+ + NADPH + O2 + p-Nitrophenol (SABIO-RK)
Pathways: Aminobenzoate degradation; Microbial metabolism in diverse environments
KEGG Reaction: R05258

Pseudomonas sp.: 4-nitrophenol 4-monooxygenase (EC 1.14.13.167).
  - H+ + p-Nitrophenol + NADPH + O2 => NADP+ + H2O + Nitrite + 1,4-Benzoquinone; rate law Michaelis-Menten; recombinant; pH 7, 30 °C; Km(NADPH) 0.0001374 ± 1.23e-05 M, concentration(FAD) 3e-05 M, concentration(NADPH) 7e-05 to 0.0006 M, concentration(p-Nitrophenol) 5e-05 M, concentration(unknown compound) 0.0006 to 0.01 mg/ml
Pseudomonas sp.: 4-nitrophenol 4-monooxygenase (EC 1.14.13.167), pnpA (C1I201). Source: Identification and characterization of catabolic para-nitrophenol 4-monooxygenase and para-benzoquinone reductase from Pseudomonas sp. strain WBC-3 (PMID 19218392).
  - p-Nitrophenol + O2 + H+ + NADPH => Nitrite + H2O + NADP+ + 1,4-Benzoquinone; cofactor FAD; rate law Michaelis-Menten; recombinant; pH 7, 30 °C; concentration(FAD) 3e-05 M, concentration(unknown compound) 0.0006 to 0.01 mg/ml, concentration(p-Nitrophenol) 6e-06 to 5e-05 M, concentration(NADPH) 0.0001 M, Km(p-Nitrophenol) 1.2e-05 ± 1.6e-06 M